Apob (MGI:MGI:88052)
GO-CAM causal activity model. Organism: Mus musculus.

Annotated activities:
- Apob acts causally upstream of or within cholesterol homeostasis [PMID 11120757]
- Apob acts causally upstream of or within lipoprotein biosynthetic process (occurs in hepatocyte) [PMID 13130124]
- Apob acts causally upstream of or within lipid catabolic process [PMID 16455790]
- Apob acts causally upstream of or within triglyceride mobilization [PMID 10893242]
- Apob acts causally upstream of or within spermatogenesis [PMID 8855280]
- Apob acts causally upstream of or within post-embryonic development [PMID 9852051]
- Apob acts causally upstream of or within positive regulation of gene expression [PMID 22897442]
- Apob acts causally upstream of or within artery morphogenesis [PMID 16230502]
- Apob acts causally upstream of or within nervous system development [PMID 7878058]
- Apob acts causally upstream of or within regulation of cholesterol biosynthetic process [PMID 16455790]
- Apob acts causally upstream of or within in utero embryonic development [PMID 7878058]
- Apob acts causally upstream of or within lipid metabolic process [PMID 11120757]
- Apob acts causally upstream of or within lipoprotein catabolic process [PMID 15863839]
- Apob acts causally upstream of or within lipoprotein transport [PMID 13130124]
- Apob acts causally upstream of or within fertilization [PMID 8855280]
- Apob acts causally upstream of or within cholesterol transport [PMID 7593600]
- Apob acts causally upstream of or within triglyceride catabolic process (occurs in hepatocyte; occurs in liver) [PMID 16455790]
- Apob acts causally upstream of or within lipoprotein metabolic process (occurs in plasma) [PMID 13130124]
- Apob acts causally upstream of or within lipoprotein metabolic process [PMID 7878058]
- Apob acts causally upstream of or within cholesterol efflux [PMID 22363685]
- Apob acts causally upstream of or within lipoprotein transport (occurs in hepatocyte) [PMID 13130124]
- Apob acts causally upstream of or within flagellated sperm motility [PMID 8855280]
Other statements:
- Apob (located in endoplasmic reticulum) [PMID 12072432]
- Apob (located in neuronal cell body) [PMID 22897442]